A biochemical reaction

Equation
ATP + Glutathione + Glutathionylspermine <=> ADP + Orthophosphate + Bis(glutathionyl)spermine

Compounds
* ATP (C00002, C10H16N5O13P3)
* ADP (C00008, C10H15N5O10P2)
* Orthophosphate (C00009, H3PO4)
* Glutathione (C00051, C10H17N3O6S)
* Glutathionylspermine (C16562, C20H41N7O5S)
* Bis(glutathionyl)spermine (C16563, C30H56N10O10S2)

Substrate-product pairs
* ATP / ADP (RC00002)
* Glutathione / Bis(glutathionyl)spermine (RC00090)
* Glutathionylspermine / Bis(glutathionyl)spermine (RC00096)

Pathways
* Glutathione metabolism (map00480)

This reaction is glutathione:glutathionylspermine ligase (ADP-forming).
KEGG reaction R08353

Enzymes
* trypanothione synthase (EC 6.3.1.9)

Orthologs
* trypanothione synthetase/amidase (TRYS, K01833)
